Regulon: Fur regulon
Organism: Geobacillus kaustophilus HTA426
Source: RegPrecise 3
Regulator type: Transcription factor
Regulation mode: repressor
Size: 4 genes in 3 operons
Method: comparative genomics reconstruction; positions are relative to the first gene's start codon
Biological process: Iron homeostasis
Effector: Iron ion, (Fe2+)
Regulator family: FUR
Regulator locus tag: GK2317
Regulog: Fur - Bacillales

Regulated operons:
Operon yfiZ
  Sites: TTTGATAATGAATTTCATT at -181 (score 5.8); AGTGAGAATCATTGTCAAC at -141 (score 5.2); GATGAGAGTCATTATCAAA at -68 (score 5)
  yfiZ (GK1459): Iron(III) siderophore transport permease
Operon fur
  Site: TATAATAACCATTATCATT at -102 (score 5.3)
  fur (GK2317): Transcriptional regulator for iron transport and metabolism, Fur family
Operon feoA-feoB
  Site: ATTGAGAAAAAGAATCATT at -59 (score 4.8)
  feoA (GK1849): Ferrous iron uptake system protein A
  feoB (GK1848): Ferrous iron uptake system protein B
